# Globo-H
KEGG glycan G06079
Also called: (Gal)2 (GalNAc)1 (Glc)1 (LFuc)1 (Cer)1

## Properties
Mass: 835.8 (Cer)
Composition: (Gal)2 (GalNAc)1 (Glc)1 (LFuc)1 (Cer)1

## Cross-references
CCSD
GlyTouCan: G29159YJ
JCGGDB: JCGG-STR027000
